MNXR173945: monoprenyl isoflavone monooxygenase

Reaction: dihydrofurano derivative + NADP(+) + H2O = 7-O-methylluteone + O2 + NADPH
Not balanced or not checked.
Compounds:
- dihydrofurano derivative (MNXM17287; metacycM:Dihydrofurano-Derivatives), C21H22O7, charge 0, SMILES COC1=C(CCC(C)(C)O)C(O)=C2C(=O)C(C3=CC=C(O)C=C3O)=COC2=C1
- NADP(+) (MNXM5; chebi:58349), C21H25N7O17P3, charge -3, SMILES NC(=O)C1=CC=C[N+]([C@@H]2O[C@H](COP(=O)([O-])OP(=O)([O-])OC[C@H]3O[C@@H](N4C=NC5=C4N=CN=C5N)[C@H](OP(=O)([O-])[O-])[C@@H]3O)[C@@H](O)[C@H]2O)=C1
- H2O (WATER; mnx:WATER), H2O, charge 0, SMILES [H]O[H]
- 7-O-methylluteone (MNXM6135; chebi:27430), C21H20O6, charge 0, SMILES COC1=CC2=C(C(=O)C(C3=C(O)C=C(O)C=C3)=CO2)C(O)=C1CC=C(C)C
- O2 (MNXM735438; chebi:15379), O2, charge 0, SMILES O=O
- NADPH (MNXM738702; chebi:57783), C21H26N7O17P3, charge -4, SMILES NC(=O)C1=CN([C@@H]2O[C@H](COP(=O)([O-])OP(=O)([O-])OC[C@H]3O[C@@H](N4C=NC5=C4N=CN=C5N)[C@H](OP(=O)([O-])[O-])[C@@H]3O)[C@@H](O)[C@H]2O)C=CC1
EC numbers: 1.14.99.34 (monoprenyl isoflavone epoxidase)

The same reaction in each source database:
- ModelSEED rxn17141 (monoprenyl isoflavone monooxygenase; 1.14.99.34-RXN.c; 7-O-methylluteone,NADPH:O2 oxidoreductase; 7-O-methylluteone:O2 oxidoreductase; monoprenyl isoflavone epoxidase): NADPH + O2 + 3 H+ + 7-O-Methylluteone = H2O + NADP + Dihydrofurano-Derivatives
